Reaction: D-mannose + Glucosyl-(alpha-D-mannosyl)7-beta-D-mannosyl-diacetylchitobiosyl-L-asparagine, isoform C (protein) = (alpha-D-Glucosyl)-(alpha-D-mannosyl)8-beta-D-mannosyl-diacetylchitobiosyl-L-asparagine (protein) + H2O
Not balanced or not checked.
Compounds:
- D-mannose (MNXM1364107; chebi:4208), C6H12O6, charge 0, SMILES OC[C@H]1OC(O)[C@@H](O)[C@@H](O)[C@@H]1O
- Glucosyl-(alpha-D-mannosyl)7-beta-D-mannosyl-diacetylchitobiosyl-L-asparagine, isoform C (protein) (MNXM7385; biggM:g1m7masnC)
- (alpha-D-Glucosyl)-(alpha-D-mannosyl)8-beta-D-mannosyl-diacetylchitobiosyl-L-asparagine (protein) (MNXM5381; biggM:g1m8masn)
- H2O (WATER; mnx:WATER), H2O, charge 0, SMILES [H]O[H]

The same reaction in each source database:
- BiGG: Glucosyl-(alpha-D-mannosyl)7-beta-D-mannosyl-diacetylchitobiosyl-L-asparagine, isoform C (protein) + D-Mannose = H2O H2O + (alpha-D-Glucosyl)-(alpha-D-mannosyl)8-beta-D-mannosyl-diacetylchitobiosyl-L-asparagine (protein)

Names: Mannosidase II, endoplasmic reticulum (g1m7masnC-producing)

Source identifiers: BiGG MAN2_7Cer
MetaNetX MNXR101381
